MNXR196252: EFE

Reaction: 2-oxoglutarate (MNXM1368744) + O2 (MNXM735438) + L-arginine (MNXM739527) = N(omega)-hydroxy-L-arginine (MNXM1371096) + CO2 (MNXM13) + succinate (MNXM25)
Mass and charge balanced.
Compounds:
- 2-oxoglutarate (MNXM1368744; chebi:16810), C5H4O5, charge -2, SMILES O=C([O-])CCC(=O)C(=O)[O-]
- O2 (MNXM735438; chebi:15379), O2, charge 0, SMILES O=O
- L-arginine (MNXM739527; chebi:32682), C6H15N4O2, charge 1, SMILES NC(=[NH2+])NCCC[C@H]([NH3+])C(=O)[O-]
- N(omega)-hydroxy-L-arginine (MNXM1371096; chebi:60107), C6H15N4O3, charge 1, SMILES [NH2+]=C(NO)NCCC[C@H]([NH3+])C(=O)[O-]
- CO2 (MNXM13; chebi:16526), CO2, charge 0, SMILES O=C=O
- succinate (MNXM25; chebi:30031), C4H4O4, charge -2, SMILES O=C([O-])CCC(=O)[O-]
EC numbers: 1.14.11

The same reaction in each source database:
- MetaCyc RXN-12537 (EFE; L-arginine,2-oxoglutarate:oxygen oxidoreductase (succinate-forming); ethylene-forming enzyme): L-arginine + 2-oxoglutarate + dioxygen => Nomega-hydroxy-L-arginine + succinate + CO2
